Thermodynamics of the reactions of phosphate acetyltransferase (EC 2.3.1.8), NIST TECRDB

acetyl-CoA(aq) + orthophosphate(aq) = CoA(aq) + acetyl phosphate(aq)
  Stadtman E.R.; J. Biol. Chem.; 196 535 (1952). Method: spectrophotometry. Buffer: Tris (0.0001 mol dm-3).
  - K' 0.017, T 301.15 K, pH 8.1, rating C
acetyl-CoA(aq) + orthophosphate(aq) = CoA(aq) + acetyl phosphate(aq)
  Nojiri T.; Tanaka F.; Nakayama I.; J. Biochem. (Tokyo); 69 789 (1971). Method: spectrophotometry. Buffer: Tris (0.067 mol dm-3) + HCl.
  - K' 0.0075, T 300.15 K, pH 7.6, rating B
acetyl-CoA(aq) + orthophosphate(aq) = CoA(aq) + acetyl phosphate(aq)
  Sly W.S.; Stadtman E.R.; J. Biol. Chem.; 238 2639 (1963). Method: spectrophotometric. Buffer: potassium dimethylglutarate (0.1 mol dm-3).
  - K' 0.0142, T 303.15 K, pH 6.85, rating B
acetyl-CoA(aq) + orthophosphate(aq) = CoA(aq) + acetyl phosphate(aq)
  Klotzsch H.R.; Methods Enzymol.; 13 381 (1969). Method: spectrophotometry. Buffer: Tris + HCl (0.1 mol dm-3).
  - K' 0.0068, T 298.15 K, pH 7.4, rating C
acetyl-CoA(aq) + orthophosphate(aq) = CoA(aq) + acetyl phosphate(aq)
  Rado T.A.; Hoch J.A.; Biochim. Biophys. Acta; 321 114 (1973). Method: spectrophotometry. Buffer: Tris (0.066 mol dm-3) + HCl.
  - K' 0.0065, T 298.15 K, pH 7.6, rating C
acetyl-CoA(aq) + orthophosphate(aq) = CoA(aq) + acetyl phosphate(aq)
  Stadtman E.R.; Methods Enzymol.; 1 596 (1955). Method: spectrophotometry. Buffer: Tris.
  - K' 0.0135, T 301.15 K, pH 8, rating C
acetyl-CoA(aq) + orthophosphate(aq) = CoA(aq) + acetyl phosphate(aq)
  Bergmeyer H.U.; Holz G.; Klotzsch H.; Lang G.; Biochem. Z.; 338 114 (1963). Method: spectrophotometry. Buffer: Tris (0.1 mol dm-3).
  - K' 0.0068, T 298.15 K, pH 7.4, rating C
formyl-CoA(aq) + orthophosphate(aq) =  CoA(aq) + formyl phosphate(aq)
  Sly W.S.; Stadtman E.R.; J. Biol. Chem.; 238 2639 (1963). Method: spectrophotometric. Buffer: potassium dimethylglutarate (0.1 mol dm-3).
  - K' 0.14, T 303.15 K, pH 6.85, rating B